GNAZ (Homo sapiens): relations recorded in Comparative Toxicogenomics Database
Gene-to-gene relations here were derived automatically, often by joining two papers through a shared chemical. They need not mean that one gene acts on the other.

GNAZ has its expression controlled by NOG [PMID 27188386].
GNAZ is affected by 2,3,7,8-tetrachlorodibenzodioxine [PMID 22298810]; Aflatoxin B2 alpha [PMID 30157460]; CGP 52608 [PMID 28238834]; Delta(9)-tetrahydrocannabinol [PMID 30733293]; N(alpha)-methyl-L-tryptophan [PMID 31054353]; S-(1,2-dichlorovinyl)-L-cysteine [PMID 35811015]; Vitamin E [PMID 19244175]; aflatoxin B1 [PMID 21641981, 27153756, 30157460]; all-trans-retinoic acid [PMID 23830798]; aristolochic acid A [PMID 33212167]; atrazine [PMID 22378314]; benzene [PMID 19162166]; benzene-1,2,4-triol [PMID 17572062]; benzo[a]pyrene [PMID 20106945, 21632981, 26238291]; benzo[a]pyrene diol epoxide I [PMID 26238291]; copper(II) sulfate [PMID 19549813]; dorsomorphin [PMID 27188386]; ethyl methanesulfonate [PMID 23649840]; hydrogen peroxide [PMID 20044591]; leflunomide [PMID 28988120]; lipopolysaccharide [PMID 35811015]; lithium chloride [PMID 23527032]; menadione [PMID 20044591]; methyl methanesulfonate [PMID 23649840]; nickel atom [PMID 25583101].
GNAZ is affected by nickel sulfate [PMID 22714537]; pentanal [PMID 26079696]; phenylmercury acetate [PMID 26272509, 27188386]; potassium chromate [PMID 22714537]; propanal [PMID 26079696]; sodium arsenite [PMID 29301061]; trichostatin A [PMID 24935251, 28542535]; triclosan [PMID 30510588]; urethane [PMID 28818685]; valproic acid [PMID 21427059, 25979313, 29154799, 33770205].
GNAZ is in a complex with RORA.